Type: protein
Organism: Homo sapiens

Targets:
- [this protein] down-regulates the activity of NFKB1 (indirect). PMID 16274845
- [this protein] up-regulates the activity of MC1R by binding. PMID 20371771, PMID 19656324
- [this protein] up-regulates the activity of MC2R by binding. PMID 20371771
- [this protein] up-regulates the activity of MC3R by binding. PMID 17702843, PMID 20371771
- [this protein] up-regulates the activity of MC4R by binding. PMID 20371771, PMID 20694162
- [this protein] up-regulates the activity of MC5R by binding. PMID 20371771
- [this protein] up-regulates MC5R by binding. PMID 11785979
- [this protein] up-regulates the activity of OPRD1 by chemical activation. PMID 9686407
- [this protein] up-regulates the activity of OPRK1 by chemical activation. PMID 9686407
- [this protein] increases the expression of CDKN2A by transcriptional regulation (indirect). PMID 11830546

Regulator: POMC
Identifier: P01189
Protein name: Pro-opiomelanocortin